dTDP-glucose 4,6-dehydratase
EC 4.2.1.46
Class: Lyases > Carbon-oxygen lyases > Hydro-lyases
Systematic name: dTDP-alpha-D-glucose 4,6-hydro-lyase (dTDP-4-dehydro-6-deoxy-alpha-D-glucose-forming)
Also called: thymidine diphosphoglucose oxidoreductase; TDP-glucose oxidoreductase; dTDP-glucose 4,6-hydro-lyase; dTDP-glucose 4,6-hydro-lyase (dTDP-4-dehydro-6-deoxy-alpha-D-glucose-forming)

Reaction:
dTDP-alpha-D-glucose = dTDP-4-dehydro-6-deoxy-alpha-D-glucose + H2O

Reactions in KEGG:
dTDP-glucose <=> dTDP-4-oxo-6-deoxy-D-glucose + H2O (R06513)

Substrates:
dTDP-alpha-D-glucose

Products:
dTDP-4-dehydro-6-deoxy-alpha-D-glucose; H2O

Pathways:
Streptomycin biosynthesis (map00521)
Polyketide sugar unit biosynthesis (map00523)
Acarbose and validamycin biosynthesis (map00525)
O-Antigen nucleotide sugar biosynthesis (map00541)
Biosynthesis of vancomycin group antibiotics (map01055)
Metabolic pathways (map01100)
Biosynthesis of secondary metabolites (map01110)

Comment:
Requires bound NAD+.

Orthologs:
dTDP-glucose 4,6-dehydratase (rfbB, rmlB, K01710): human TGDS; E. coli rfbB, rffG

History:
EC 4.2.1.46 created 1972

References:
GILBERT JM et al. THYMIDINE DIPHOSPHATE 4-ACETAMIDO-4,6-DIDEOXYHEXOSES. II. PURIFICATION AND PROPERTIES OF THYMIDINE DIPHOSPHATE D-GLUCOSE OXIDOREDUCTASE. J Biol Chem 240:1305-8 (1965) PMID:14284740
Melo A et al. The mechanism of 6-deoxyhexose synthesis. I. Intramolecular hydrogen transfer catalyzed by deoxythymidine diphosphate D-glucose oxidoreductase. J Biol Chem 243:1467-74 (1968) PMID:4869560
Wang SF and Gabriel O. Biological mechanisms involved in the formation of deoxy sugars. V. Isolation and crystallization of thymidine diphosphate-D-glucose oxidoreductase from Escherichia coli B. J Biol Chem 244:3430-7 (1969) PMID:4307450
Hegeman AD et al. Probing catalysis by Escherichia coli dTDP-glucose-4,6-dehydratase: identification and preliminary characterization of functional amino acid residues at the active site. Biochemistry 40:6598-610 (2001) PMID:11380254
Gross JW et al. Dehydration is catalyzed by glutamate-136 and aspartic acid-135 active site residues in Escherichia coli dTDP-glucose 4,6-dehydratase. Biochemistry 40:12497-504 (2001) PMID:11601973
